Relations of Homo sapiens ZNF286B in Comparative Toxicogenomics Database, through Pathway Commons

ZNF286B is affected by Delta(9)-tetrahydrocannabinol [PMID 29691375]; N-Nitrosopyrrolidine [PMID 32234424]; benzo[a]pyrene [PMID 27901495]; cadmium atom [PMID 24376830]; crocidolite asbestos [PMID 29523930]; doxorubicin [PMID 29803840]; leflunomide [PMID 28988120]; temozolomide [PMID 31758290].